Pathway figure: Upstream regulatory pathways of ZDHHC5
Paper: ZDHHC5: a pivotal palmitoyltransferase orchestrating signaling networks – unraveling mechanisms and therapeutic horizons. Yan-Wen Wang, et al. Biomark Res. 2026;14(NA). PMC13307720, F2
Automatic matches of the figure's words to Homo sapiens gene names (unchecked): FYN, CDK5, ZDHHC5, FAS, CD36, PLK2, OGT, ZDHHC20, LYN

Caption: Upstream regulatory pathways of ZDHHC5. A. The transcriptional activation of ZDHHC5, resulting in its overexpression, is mediated by mutant p53, which forms a functional complex with NF-Y and directly binds to the ZDHHC5 promoter. B. Furthermore, src promotes ZDHHC5 transcription by interacting with the transcription factor p53 and binding to its promoter region. C. Elevated miR-96-5p directly targets the 3’ untranslated region (3‘UTR) of ZDHHC5 mRNA, thereby suppressing the expression of both ZDHHC5 transcripts and protein. D. ZDHHC5 forms a complex with PSD-95 and Fyn. Fyn phosphorylates ZDHHC5, which prevents the recruitment of the clathrin adaptor protein AP-2 and thereby blocks endocytosis. E. Fatty acid binding to CD36 activates the kinase LYN. Subsequently, LYN-mediated phosphorylation of ZDHHC5 inhibits its palmitoyltransferase activity, compromising its function in sustaining CD36 palmitoylation. F. Under conditions of enhanced synaptic activity, ZDHHC5 is sequentially phosphorylated by CDK5 and PLK2. This phosphorylation cascade triggers the degradation of ZDHHC5 via the ubiquitin-proteasome pathway, thereby leading to a dynamic spatial reorganization of substrate palmitoylation. G. The palmitoyltransferase ZDHHC20 mediates the palmitoylation of ZDHHC5, which enhances its membrane association and promotes its interaction with the sodium pump. Furthermore, OGT catalyzes the O-GlcNAcylation of ZDHHC5, further strengthening this membrane binding. Collectively, these modifications facilitate the palmitoylation of PLM. H. TRIM7 competitively binds to ZDHHC5 and promotes its ubiquitination and proteasomal degradation. This process disrupts the ZDHHC5-dependent palmitoylation of P2 × 7, which impairs its membrane localization and copper efflux function
